Protein glycosylation in Mus musculus (Mouse)

Class: [Isoform 2]: Protein modification

Member: UDP-N-acetylglucosamine transferase subunit ALG13, gene Alg13, UniProt Q9D8C3, EC 2.4.1.141
  an N-acetyl-alpha-D-glucosaminyl-diphospho-di-trans,poly-cis-dolichol + UDP-N-acetyl-alpha-D-glucosamine => an N,N'-diacetylchitobiosyl-diphospho-di-trans,poly-cis-dolichol + UDP + H(+) [RHEA:23380]
  Location: [Isoform 2]: Endoplasmic reticulum membrane; Peripheral membrane protein
  Function: Catalytic subunit of the UDP-N-acetylglucosamine transferase complex that operates in the biosynthetic pathway of dolichol-linked oligosaccharides, the glycan precursors employed in protein asparagine (N)-glycosylation. The assembly of dolichol-linked oligosaccharides begins on the cytosolic side of the endoplasmic reticulum membrane and finishes in its lumen. The sequential addition of sugars to dolichol pyrophosphate produces dolichol-linked oligosaccharides containing fourteen sugars, including two GlcNAcs, nine mannoses and three glucoses. Once assembled, the oligosaccharide is transferred from the lipid to nascent proteins by oligosaccharyltransferases. On the cytoplasmic face of the endoplasmic reticulum, the dimeric ALG13/ALG14 complex catalyzes the second step of dolichol pyrophosphate biosynthesis, transferring a beta1,4-linked N-acetylglucosamine (GlcNAc) from UDP-GlcNAc to GlcNAc-pyrophosphatedolichol (Gn-PDol) to produce N,N'-diacetylchitobiosyl diphosphodolichol. N,N'-diacetylchitobiosyl diphosphodolichol is a substrate for ALG1, the following enzyme in the biosynthetic pathway.
  Function: [Isoform 2]: Catalytic subunit of the UDP-N-acetylglucosamine transferase complex that operates in the biosynthetic pathway of dolichol-linked oligosaccharides, the glycan precursors employed in protein asparagine (N)-glycosylation. The assembly of dolichol-linked oligosaccharides begins on the cytosolic side of the endoplasmic reticulum membrane and finishes in its lumen. The sequential addition of sugars to dolichol pyrophosphate produces dolichol-linked oligosaccharides containing fourteen sugars, including two GlcNAcs, nine mannoses and three glucoses. Once assembled, the oligosaccharide is transferred from the lipid to nascent proteins by oligosaccharyltransferases. On the cytoplasmic face of the endoplasmic reticulum, the dimeric ALG13/ALG14 complex catalyzes the second step of dolichol pyrophosphate biosynthesis, transferring a beta1,4-linked N-acetylglucosamine (GlcNAc) from UDP-GlcNAc to GlcNAc-pyrophosphatedolichol (Gn-PDol) to produce N,N'-diacetylchitobiosyl diphosphodolichol. N,N'-diacetylchitobiosyl diphosphodolichol is a substrate for ALG1, the following enzyme in the biosynthetic pathway.
  Function: [Isoform 1]: No glycosyltransferase or deubiquitinase activity is detected for this potential multifunctional enzyme.
  Evidence for the pathway: by similarity
